Relations of Homo sapiens DCTN5 in Comparative Toxicogenomics Database, through Pathway Commons
Pathway Commons computed the links between genes from records about chemicals. Many just mean that two genes share a chemical or a treatment in the cited papers.

DCTN5 has its expression controlled by NOG [PMID 27188386]; PPARA [PMID 19710929].
DCTN5 has its state changed by AQP7 [PMID 11972053, 32406909]; AQP9 [PMID 11972053, 19341753, 32406909]; AS3MT [PMID 28537708, 32406909]; CTSL [PMID 23968587, 32406909]; GSTO1 [PMID 16930657, 32406909]; PNP [PMID 12928150, 19248796, 32406909]; SLCO1B1 [PMID 16479312, 32406909].
DCTN5 is affected by aflatoxin B1 [PMID 22100608]; aristolochic acid A [PMID 33212167]; arsenite(3-) [PMID 32406909]; cisplatin [PMID 27392435]; copper(II) sulfate [PMID 19549813, 19789285]; cyclosporin A [PMID 20106945, 25562108]; dorsomorphin [PMID 27188386]; doxorubicin [PMID 29803840]; ethyl methanesulfonate [PMID 23649840]; formaldehyde [PMID 23649840]; isobutanol [PMID 29432896]; methyl methanesulfonate [PMID 23649840]; nickel atom [PMID 24768652, 25583101]; ozone [PMID 35430440]; pirinixic acid [PMID 19710929]; tert-butyl hydroperoxide [PMID 29432895]; torcetrapib [PMID 23228038]; valproic acid [PMID 23179753, 25979313, 26272509, 27188386].
DCTN5 is in a complex with G3BP1.